Ubiquitination- and de-ubiquitination-regulating components related to milk fat synthesis
Ubiquitination and De-Ubiquitination in the Synthesis of Cow Milk Fat: Reality and Prospects. Rui Gao, et al. Molecules. 2024 Sep;29(17). PMC11397273, F4

A model of ubiquitination- and de-ubiquitination-regulating components related to milk fat synthesis. In the use of long-chain lipids, ubiquitination regulates the translocation of long-chain fatty acids through the lysosomal pathway and influences the intracellular transport of long-chain fatty acids through ubiquitination-like SUMO chemistry. During fatty acid de novo synthesis, ubiquitination affects fatty acid chain elongation and translocation in cells by regulating SREBP abundance, while de-ubiquitinating enzymes antagonise ubiquitination-mediated degradation of target proteins. In fatty acid desaturation and lipid droplet generation, ubiquitination affects unsaturated fatty acids and TAG formation by influencing PPARy and ADFP

Candidate Homo sapiens genes, from OCR of the figure and alias matching: LPL, RNF5, ACACA, ACSL1, FASN, FABP3, SCD, DGAT1, MUL1, VPS28
